glutathione-S-transferase
KEGG reaction R09409

Equation:
Aflatoxin B1-exo-8,9-epoxide + Glutathione <=> Aflatoxin B1exo-8,9-epoxide-GSH

Compounds:
  Glutathione (C00051, C10H17N3O6S)
  Aflatoxin B1exo-8,9-epoxide-GSH (C11278, C27H29N3O13S)
  Aflatoxin B1-exo-8,9-epoxide (C19586, C17H12O7)

Substrate-product pairs:
  Glutathione / Aflatoxin B1exo-8,9-epoxide-GSH (RC01704)
  Aflatoxin B1exo-8,9-epoxide-GSH / Aflatoxin B1-exo-8,9-epoxide (RC02527)

Pathways:
  Metabolism of xenobiotics by cytochrome P450 (map00980)

Enzymes:
  glutathione transferase (EC 2.5.1.18)

Orthologs:
  glutathione S-transferase (GST, gst, K00799): human GSTO2, GSTA5, GSTT4, GSTA1, GSTA2, GSTA3, GSTA4, GSTM1, GSTM2, GSTM3, GSTM4, GSTM5, GSTP1, GSTT1, GSTT2, MGST1, MGST2, MGST3, GSTT2B, GSTO1; budding yeast GTT1, URE2; Arabidopsis GSTF7, GSTF6, GSTF5, GSTF4, GSTU18, ERD9, GSTU24, GSTU25, GSTU26, GSTU13, GSTU14, GSTF14, GSTU28, GSTU15, GSTU16, AT1G65820, GSTU12, GSTU11, GSTU10, GSTU23, GSTU22, GSTU21, GSTU20, GSTU19, GSTF3, GSTU7, GSTU6, GSTU5, GSTU4, GSTU3, GSTU2, GSTU1, GSTF9, GSTF10, GSTF8, GSTF11, GSTU8, GSTU27, GSTL2, ATGSTF13, GSTF2, GSTL1, GSTL3, GSTF12, GSTT1, GSTT3, GSTT2, GSTU9; E. coli gstB, gstA, yfcF
  prostaglandin-H2 D-isomerase / glutathione transferase (HPGDS, K04097): human HPGDS
  glutathione S-transferase kappa 1 (GSTK1, K13299): human GSTK1
  glutathione S-transferase P (GSTP, K23790): human GSTP1
